Pathway: pyridoxal 5'-phosphate salvage
Organism: Burkholderia thailandensis (strain ATCC 700388 / DSM 13276 / CCUG 48851 / CIP 106301 / E264)

Class: Cofactor metabolism

Sub-pathway: pyridoxal 5'-phosphate from pyridoxal
Step 1 of 1: Pyridoxal kinase PdxY, gene pdxY (BTH_I1763), UniProt Q2SXQ4, EC 2.7.1.35
  pyridoxal + ATP = pyridoxal 5'-phosphate + ADP + H(+) [RHEA:10224]
  Cofactors: Mg(2+)
  Evidence for the pathway: by sequence model

Sub-pathway: pyridoxal 5'-phosphate from pyridoxamine 5'-phosphate
Step 1 of 1: Pyridoxine/pyridoxamine 5'-phosphate oxidase, gene pdxH (BTH_I0717), UniProt Q2T0M6, EC 1.4.3.5
  pyridoxamine 5'-phosphate + O2 + H2O = pyridoxal 5'-phosphate + H2O2 + NH4(+) [RHEA:15817]
  pyridoxine 5'-phosphate + O2 = pyridoxal 5'-phosphate + H2O2 [RHEA:15149]
  Cofactors: FMN
  Evidence for the pathway: by sequence model

Sub-pathway: pyridoxal 5'-phosphate from pyridoxine 5'-phosphate
Step 1 of 1: Pyridoxine/pyridoxamine 5'-phosphate oxidase, gene pdxH (BTH_I0717), UniProt Q2T0M6, EC 1.4.3.5
  pyridoxamine 5'-phosphate + O2 + H2O = pyridoxal 5'-phosphate + H2O2 + NH4(+) [RHEA:15817]
  pyridoxine 5'-phosphate + O2 = pyridoxal 5'-phosphate + H2O2 [RHEA:15149]
  Cofactors: FMN
  Evidence for the pathway: by sequence model
